# Su(var)210 (Suppressor of variegation 2-10)

Organism: Drosophila melanogaster
Source: UbiBrowser, known E3 ligase substrates

E3 family: RING

Substrates (1):
- Aos1 (Activator of SUMO 1): PMID 31901446
